Equation: oxidized coenzyme F420-(gamma-L-Glu)(n) + H2 + H(+) = reduced coenzyme F420-(gamma-L-Glu)(n)
Left side:
- oxidized coenzyme F420-(gamma-L-Glu)(n): POLYMER:12939; formula C19H19N3O12P(C5H6NO3)n, charge (-3)(-1)n; polymer of CHEBI:133980
- H2 [dihydrogen]: CHEBI:18276; formula H2, charge 0; SMILES [H][H]
- H(+) [hydron]: CHEBI:15378; formula H, charge 1; SMILES [H+]
Right side:
- reduced coenzyme F420-(gamma-L-Glu)(n): POLYMER:14378; formula C19H22N3O12P(C5H6NO3)n, charge (-2)(-1)n; polymer of CHEBI:139511
Status: approved, chemically balanced.

Enzymes curated in Swiss-Prot (12 proteins, 4 organisms):
- Methanocaldococcus jannaschii (strain ATCC 43067 / DSM 2661 / JAL-1 / JCM 10045 / NBRC 100440) (Methanococcus jannaschii): frhA (Q60338); frhG (Q60340); frhB (Q60341)
- Methanococcus voltae: frhA (Q00390); frhB (Q00391); frhG (Q00393)
- Methanosarcina barkeri (strain Fusaro / DSM 804): frhA (P80489); frhB (P80490); frhG (P80491)
- Methanothermobacter thermautotrophicus (strain ATCC 29096 / DSM 1053 / JCM 10044 / NBRC 100330 / Delta H) (Methanobacterium thermoautotrophicum): frhA (P19496); frhG (P19498); frhB (P19499)

Literature: PMID:2738024, PMID:3663585, PMID:6211447, PMID:6786341, PMID:3121317

Enzyme classification: EC 1.12.98.1, coenzyme F420 hydrogenase
Gene Ontology function: GO:0050454 coenzyme F420 hydrogenase activity
Cross-references: MetaCyc COENZYME-F420-HYDROGENASE-RXN; KEGG R03025
Rhea entry RHEA:23760.
